Curated chemical-gene interactions, Comparative Toxicogenomics Database
Organism: Homo sapiens

Effects on cell and tissue processes:
- [Uranium affects fatty acid metabolic process] which results in decreased abundance of the compound, in Kidney Tubules, Proximal, Epithelial Cells, Cell Line (PMID 35525329)

Compound: 9-oxo-10,12-octadecadienoic acid (MeSH C062143)
